OptFlux repository model iAbaylyiV4: L-tyrosine biosynthesis III
Organism: Acinetobacter baylyi ADP1
1 reaction and 1 gene.
The model file names no subsystems; reactions are grouped by the subsystem or pathway that their identifiers have in BiGG, VMH, KEGG or MetaCyc, so a group may be only a fragment of its pathway.

- l-arogenate + nad -> l-tyrosine + nadh + co2 in the cytosol. cyclohexadienyl dehydrogenase, encoded by ACIAD_RS10180.